RHEA:15233: nitrite reductase (NO-forming)

Enzyme classification: EC 1.7.2.1, nitrite reductase (NO-forming)
Equation: nitric oxide + Fe(III)-[cytochrome c] + H2O = Fe(II)-[cytochrome c] + nitrite + 2 H(+)
Participants:
- nitric oxide: CHEBI:16480; formula NO, charge 0; SMILES [N]=O
- Fe(III)-[cytochrome c]: GENERIC:14399; reactive part Fe(3+) (CHEBI:29034)
- H2O [water]: CHEBI:15377; formula H2O, charge 0; SMILES O
- Fe(II)-[cytochrome c]: GENERIC:10350; reactive part Fe(2+) (CHEBI:29033)
- nitrite: CHEBI:16301; formula NO2, charge -1; SMILES O=N[O-]
- 2 x H(+) [hydron]: CHEBI:15378; formula H, charge 1; SMILES [H+]
Reaction SMILES (left to right): [N]=O.[Fe+3].[H]O[H]>>[Fe+2].O=N[O-].[H+].[H+]
Status: approved, chemically balanced.
Gene Ontology function: GO:0050421 nitrite reductase (NO-forming) activity
Cross-references: MetaCyc NITRITE-REDUCTASE-CYTOCHROME-RXN; KEGG R00783
Specific form of: 2 nitrite + AH2 + 2 H(+) = 2 nitric oxide + A + 2 H2O (RHEA:57488)

Enzymes curated in Swiss-Prot (16 proteins, 16 organisms):
- Achromobacter cycloclastes: nirK, Copper-containing nitrite reductase (P25006)
- Alcaligenes faecalis: nirK, Copper-containing nitrite reductase (P38501)
- Alcaligenes xylosoxydans xylosoxydans (Achromobacter xylosoxidans): nirK, Copper-containing nitrite reductase (P81445)
- Cereibacter sphaeroides (strain ATCC 17025 / ATH 2.4.3) (Rhodobacter sphaeroides): nirK, Copper-containing nitrite reductase (Q53239)
- Kuenenia stuttgartiensis: Probable nitrite reductase-hydroxylamine oxidoreductase fusion protein (P0DV45; by similarity)
- Neisseria gonorrhoeae: aniA, Copper-containing nitrite reductase (Q02219)
- Neisseria meningitidis serogroup A / serotype 4A (strain DSM 15465 / Z2491): aniA, Copper-containing nitrite reductase (Q9JTB8)
- Neisseria meningitidis serogroup B (strain ATCC BAA-335 / MC58): aniA, Copper-containing nitrite reductase (Q9JYE1)
- Neorhizobium galegae (Rhizobium galegae): nirU, Copper-containing nitrite reductase (Q01537)
- Paracoccus denitrificans (strain Pd 1222): nirS, Nitrite reductase (Q51700)
- Paracoccus pantotrophus (Thiosphaera pantotropha): nirS, Nitrite reductase (P72181)
- Pseudomonas aeruginosa (strain ATCC 15692 / DSM 22644 / CIP 104116 / JCM 14847 / LMG 12228 / 1C / PRS 101 / PAO1): nirS, Nitrite reductase (P24474)
- Pseudomonas chlororaphis (Pseudomonas aureofaciens): nirK, Copper-containing nitrite reductase (Q06006)
- Rhizobium meliloti (strain 1021) (Ensifer meliloti) (Sinorhizobium meliloti): nirK, Copper-containing nitrite reductase (Q92Z29)
- Rhizobium sullae (Rhizobium hedysari): nirK, Copper-containing nitrite reductase (Q60214)
- Stutzerimonas stutzeri (Pseudomonas stutzeri): nirS, Nitrite reductase (P24040)

Literature: PMID:13782716, PMID:5354021, PMID:13295215
